A human gene variant entry

## Variations
mutations; OmimVar: 605610

## Networks
Base excision repair (nt06504)

## Diseases
Ataxia with ocular apraxia (H00848)

Name of this variant: PNKP mutation
KEGG variant 11284v1, Homo sapiens
Type: Loss of function
Gene: PNKP  polynucleotide kinase 3'-phosphatase

## References
Shen J et al. Mutations in PNKP cause microcephaly, seizures and defects in DNA repair. Nat Genet 42:245-9 (2010) doi:10.1038/ng.526
